Arabidopsis thaliana: enzymatic reactions outside pathways, EC 4.1

Source: AraCyc

Reactions:
- a 2-oxo carboxylate + H+ => an aldehyde + CO2 (EC 4.1.1.1; PYRUVATE-DECARBOXYLASE-RXN)
   enzyme: pyruvate decarboxylase, encoded by AT4G33070, AT5G54960, AT5G01320, AT5G01330
- oxaloacetate + H+ => pyruvate + CO2 (EC 4.1.1.112; OXALODECARB-RXN)
   enzyme: oxaloacetate decarboxylase, encoded by AT5G16450, AT5G56260, AT3G02770
- a dimer of non-adjacent pyrimidine nucleosides in DNA + hν => 2 pyrimidine nucleoside in DNA (EC 4.1.99.3; RXN-19244)
   enzyme: deoxyribodipyrimidine photo-lyase, encoded by AT2G24030, AT1G04400, AT2G47590, AT1G12370, AT4G08920, AT5G24850
- (R)-mandelonitrile => hydrogen cyanide + benzaldehyde (EC 4.1.2.10; MANDELONITRILE-LYASE-RXN)
   enzyme: mandelonitrile lyase, encoded by AT5G10300; evidence: PMID 17907254. Note: This enzyme has hydroxynitrile lyase activity in vitro. It can catalyze a sterospecific reaction using (R)-mandelonitrile [PMID 17907254], however this compound has not been reported in Arabidopsis and is not likely to be a natural substrate. A wide varierty of compounds including aliphatic and aromatic aldehydes as well as ketones can be enantioselectively transformed into the corresponding R-cyanohydrins by this enzyme in vitro but its in vivo biological role has not yet been determined [PMID 17907254].
   enzyme: (R)-mandelonitrile lyase, encoded by AT1G14190, AT1G73050
- a 3-methoxy-4-hydroxy-5-all-trans-polyprenylbenzoate + H+ => a 2-methoxy-6-(all-trans-polyprenyl)phenol + CO2 (EC 4.1.1.130; RXN-24719)
   enzyme: 4-hydroxy-3-methoxy-5-polyprenylbenzoate decarboxylase, encoded by AT2G03690
- H+ + malonyl-CoA => CO2 + acetyl-CoA (EC 4.1.1.9; MALONYL-COA-DECARBOXYLASE-RXN)
   enzyme: malonyl-CoA decarboxylase, encoded by AT4G04320
- L-dopa + dioxygen + H2O => 3,4-dihydroxyphenylacetaldehyde + CO2 + ammonia + hydrogen peroxide (EC 4.1.1.107; RXN-19275)
   enzyme: 3,4-dihydroxyphenylacetaldehyde synthase, encoded by AT2G20340
- 3-oxo-dodecanoate + H+ => CO2 + 2-undecanone (EC 4.1.1.56; 3-OXOLAURATE-DECARBOXYLASE-RXN)
   enzyme: 3-oxolaurate decarboxylase, encoded by AT1G26360
- 3-oxo-palmitate + H+ => 2-pentadecanone + CO2 (EC 4.1.1.56; RXN-15283)
   enzyme: 3-oxolaurate decarboxylase, encoded by AT1G26360
- 5-hydroxy-L-tryptophan + H+ => serotonin + CO2 (EC 4.1.1.28; RXN3DJ-170)
   enzyme: Tyrosine decarboxylase 2, encoded by TYRDC1 (AT4G28680)
- S-adenosyl-L-methionine + an N1-methylguanine37 in tRNAPhe + pyruvate => 4-demethylwyosine37 in tRNAPhe + L-methionine + 5'-deoxyadenosine + CO2 + H2O (EC 4.1.3.44; RXN-14516)
   enzyme: tRNA 4-demethylwyosine synthase (AdoMet-dependent), encoded by AT1G75200
- a dimer of adjacent pyrimidine nucleosides in DNA + hν => two adjacent pyrimidine nucleosides in DNA (EC 4.1.99.3; RXN-19243)
   enzyme: deoxyribodipyrimidine photo-lyase, encoded by AT2G24030, AT1G04400, AT2G47590, AT1G12370, AT4G08920, AT5G24850
- (2R,3S)-2,3-dimethylmalate => propanoate + pyruvate (EC 4.1.3.32; 23-DIMETHYLMALATE-LYASE-RXN)
   enzyme: 2,3-dimethylmalate lyase, encoded by AT2G43180
- oxaloacetate + GTP <=> CO2 + phosphoenolpyruvate + GDP (EC 4.1.1.32; 4.1.1.32-RXN)
   enzyme: phosphoenolpyruvate carboxykinase (GTP), encoded by AT5G17670
- 3-oxo-myristate + H+ => 2-tridecanone + CO2 (EC 4.1.1.56; RXN-11669)
   enzyme: 3-oxolaurate decarboxylase, encoded by AT1G26360
- a 3-oxoacid + H+ => a methyl ketone + CO2 (EC 4.1.1; RXN-13248; spontaneous)
   enzyme: enzyme, encoded by AT1G26360
- H+ + L-dopa => dopamine + CO2 (EC 4.1.1.28; RXN66-221)
   enzyme: Tyrosine decarboxylase 2, encoded by TYRDC1 (AT4G28680)
- 2-dehydro-3-deoxy-L-rhamnonate <=> pyruvate + (S)-lactaldehyde (EC 4.1.2.53; RXN0-5433)
   enzyme: 2-keto-3-deoxy-L-rhamnonate aldolase, encoded by AT4G10750, AT4G24080
- a 2-hydroxy-3-methyl-branched 2,3,4-saturated fatty acyl-CoA => a 2-methyl branched 2,3,4-saturated fatty aldehyde + formyl-CoA (EC 4.1.2.63; RXN66-471)
   enzyme: 2-hydroxyacyl-CoA lyase, encoded by AT5G17380
- H+ + L-histidine => CO2 + histamine (EC 4.1.1.22; HISTIDINE-DECARBOXYLASE-RXN)
   enzyme: serine carboxylyase subunit, encoded by AT1G43710.1
- a (R)-2-hydroxy even numbered straight chain 2,3,4-saturated fatty acyl CoA => an odd numbered straight chain 2,3,4-saturated fatty aldehyde + formyl-CoA (EC 4.1.2.63; RXN66-475)
   enzyme: 2-hydroxyacyl-CoA lyase, encoded by AT5G17380
- L-allo-threonine <=> glycine + acetaldehyde (EC 4.1.2.48, 4.1.2.49; LTAA-RXN)
   enzyme: Probable low-specificity L-threonine aldolase 1, encoded by THA1 (AT1G08630); evidence: PMID 17172352. Note: There are two genes in Arabidopsis encoding functional threonine aldolase, THA1 and THA2. The two genes have overlapping yet distinct expression patterns. THA1 is primarily expressed in seeds and seedlings, whereas THA2 is expressed in vascular tissues throughout the plant. Knock-out mutants of THA1 have a 50-fold buildup of threonine and a 50% decrease of glycine content in seedlings. Knock-out mutants of THA2 is lethal. The THA2 mutant can be rescued by overproduction of threonine deaminase, another route of threonine degradation, indicating that over-accumulation of threonine rather than the decrease of glycine causes the lethal phenotype. It also indicates that glycine production via the threonine aldolase route is not essential in Arabidopsis.
   enzyme: threonine aldolase, encoded by THA2 (AT3G04520); evidence: PMID 17172352. Note: There are two genes in Arabidopsis encoding functional threonine aldolase, THA1 and THA2. The two genes have overlapping yet distinct expression patterns. THA1 is primarily expressed in seeds and seedlings, whereas THA2 is expressed in vascular tissues throughout the plant. Knock-out mutants of THA1 have a 50-fold buildup of threonine and a 50% decrease of glycine content in seedlings. Knock-out mutants of THA2 is lethal. The THA2 mutant can be rescued by overproduction of threonine deaminase, another route of threonine degradation, indicating that over-accumulation of threonine rather than the decrease of glycine causes the lethal phenotype. It also indicates that glycine production via the threonine aldolase route is not essential in Arabidopsis.
- a cis-3-alkyl-4-alkyloxetan-2-one => a cis-alkene + CO2 (EC 4.1.1.114; RXN-18558)
   enzyme: cis-3-alkyl-4-alkyloxetan-2-one decarboxylase, encoded by AT1G52510
